# QorR regulon

Organism: Erwinia carotovora subsp. atroseptica SCRI1043
Source: RegPrecise 3
Regulator type: Transcription factor
Regulation mode: repressor
Size: 2 genes in 2 operons
Method: comparative genomics reconstruction; positions are relative to the first gene's start codon

Regulated operons:
Operon qorR
  Site: AAGCTAACTTTAAGTAAGTAC at -40 (score 6.1)
  qorR (ECA4450): Redox-sensing transcriptional regulator QorR, HxlR family
Operon qorB
  Site: GTACTTACTTAAAGTTAGCTT at -81 (score 6.1)
  qorB (ECA4449): Quinone oxidoreductase 2, NAD(P)H dependent (EC 1.6.5.2)

Biological process: Energy metabolism
Regulator family: HxlR
Regulator locus tag: ECA4450
Regulog: QorR - Enterobacteriales
